Antidepressant Effects of Scutellaria baicalensis, Hericium erinaceus and Rhodiola rosea
Potential Antidepressant Effects of Scutellaria baicalensis, Hericium erinaceus and Rhodiola rosea. Fiona Limanaqi, et al. Antioxidants (Basel). 2020 Mar;9(3):234. PMC7139475, F5

R. rosea: molecular mechanisms underlying neuroprotective, cognitive enhancing and anxiolytic/antidepressant-like effects. By acting as MAO A/B inhibitor, R. rosea and its main bioactive ingredient (saliroside) induce monoamine, and mostly 5-HT release while potentiating 5-HT synthesis and the expression of 5-HT1A receptors. R. rosea also potentiates Ach release while acting as an Ach esterase (AchE) inhibitor. At the same time, R. rosea acts as a JAK/STAT and SAPK/JNK pathway inhibitor to promote the synthesis of neurotrophic factors along with anti-inflammatory and antioxidant effects. JAK/STAT and SAPK/JNK pathway inhibition is also associated with R. rosea-induced downregulation of CRF receptors and inhibition of GR phosphorylation at crucial serine residues related to HPA axis activity.

Candidate Homo sapiens genes, from OCR of the figure and alias matching: JAK2, ACHE, STAT3, CAT, NPY
